Candidate Homo sapiens genes, from OCR of the figure and alias matching: FAS, EGFR, FADD, STAT1, CASP14, PRD, OAS2, PRKDC, MX1, OAS3

Caption: Schematic showing observed protein level alterations in VSCC proteome in the context of HPV infection. The viral proteins E5, E6, and E7 (not detected on protein level in the study), responsible for many of the oncogenic features of the human papilloma virus (HPV), are indicated in yellow. By inactivation and degradation of pRb and p53, E6, and E7 cause proliferation and apoptosis inhibition. Inhibition of pRb releases the transcription factor E2F, a key regulator of cell cycle genes, which is also under the influence of PA2G4 (ErbB3-binding protein Ebp1) as indicated in the figure. We observed reduced levels of the p53-regulated protein 14–3-3, an inhibitor of cell cycle progression (), among the majority of the HPV+ tumors in our study. Without investigating the connection to HPV, elevated cytoplasmic levels of 14–3-3-z have been linked to advanced disease in VSCC by immunohistochemistry analysis (). Further, the relative protein levels of two endosomal proteins, Bap31 and Rab11, were decreased in HPV infected tumors. Viral protein E5 is proposed to reduce MHC I levels via Bap31 interaction (, ), and decreased levels of Rab11 in cytomegalovirus infected cells has been linked to decreased levels of MHC 1 and impaired degradation of EGFR (). The immune response is further suppressed by the down-regulation of STAT1 and downstream proteins. We also inserted the IHC validated proteins LGMN and PSMA5 in the figure, although there is no known link to HPV infection. Protein levels up-regulated relative to the sample mean are indicated with red bars; green bars indicate down-regulation. The figure was created using IPA and based on a figure by Moody ().
Paper: Tumor Proteomics by Multivariate Analysis on Individual Pathway Data for Characterization of Vulvar Cancer Phenotypes. AnnSofi Sandberg, et al. Mol Cell Proteomics. 2012 Jul;11(7):M112.016998. PMC3394958, F6
Pathway figure: Schematic showing observed protein level alterations in VSCC proteome in the context of HPV infection
